A lipid-related gene of Mus musculus (LIPID MAPS Proteome Database).

GO function: ADP binding (IEA); AMP-activated protein kinase activity (TAS); AMP binding (IEA); ATP binding (IEA); cAMP-dependent protein kinase inhibitor activity (IEA); cAMP-dependent protein kinase regulator activity (IEA); phosphorylase kinase regulator activity (IEA); protein kinase activator activity (IEA)
GO process: glycogen metabolic process (IEA); intracellular signal transduction (IEA); positive regulation of peptidyl-threonine phosphorylation (IEA); regulation of fatty acid metabolic process (IEA); regulation of glycolytic process (IEA)
GO component: AMP-activated protein kinase complex (IEA); extracellular space (IEA)
Domains: CBS domain

The entry described above is Prkag2, protein kinase, AMP-activated, gamma 2 non-catalytic subunit (Mus musculus).